Aurone Biosynthesis

ModelSEED biochemistry holds 31 reactions in this class.

Broader classes: Flavonoid Biosynthesis; Phenylpropanoid Derivative Biosynthesis; Secondary Metabolite Biosynthesis

Pathways whose reactions all fall in this class (2):
- aurone biosynthesis (17 reactions)
- hispidol and hispidol 4'-O-β-D-glucoside biosynthesis (14 reactions)